PAPSS1 (HGNC:8603)
Organism: Homo sapiens
Type: Gene Ontology causal activity model

Other statements:
- PAPSS1
- PAPSS1 (located in cytosol) [PMID 22242175]
- PAPSS1 (located in nucleus) [PMID 22242175]
- nucleus

Gene products: PAPSS1